aspirinB
Metabolism Regulation Maps. Organism: Homo sapiens.

Steps:
- arachidonate => PGG2 (catalysed by COX-2 or COX-1 {active})
- arachidonate => 15R-HETE (catalysed by COX-2 {Ac@S516})
- PGG2 => PGH2 (catalysed by COX-2 or COX-1 {active})
- COX-2 + aspirin => COX-2 {Ac@S516} + salicylate
- COX-1 {active} + aspirin => COX-1 {inactive, Ac@S530} + salicylate

Small molecules and drugs: arachidonate, PGG2, PGH2, aspirin, salicylate, 15R-HETE